MntR regulon
Mycobacterium avium 104, RegPrecise 3

Biological process: Manganese homeostasis
Effector: Manganese ion, (Mn2+)
Regulator family: DtxR
Regulator locus tag: MAV_3679
Regulog: MntR - Mycobacteriaceae
Regulator type: Transcription factor
Regulation mode: repressor
Size: 2 genes in 1 operons
Method: comparative genomics reconstruction; positions are relative to the first gene's start codon

Regulated operons:
- mntH-PF05908. Site: ATGTTCGACTACCCTCACTT at -52 (score 4.6). Genes: mntH (MAV_1044): Manganese transport protein MntH; PF05908 (MAV_1043): Protein of unknown function DUF867.
